NCOA1, nuclear receptor coactivator 1 (Macaca mulatta)
======================================================

Lipid-related gene in the LIPID MAPS Proteome Database (LMP014399). Gene ID 718524.

Alternate names: nuclear receptor coactivator 1;
Map Location: chromosome:13